Ligand: wingless-type MMTV integration site family, member 1 (WNT1)
Organism: Homo sapiens

Receptors in cell-cell communication lists:
- FZD 1-10: listed by Kirouac 2010